# Pulmonary Embolism
Organism: Homo sapiens
Source: DisGeNet, disease

Members (12):
1. CAT, DAB2IP, EPO, FGA, KLKB1, MERTK, MTHFR, PLAT, PLAU, TBXA2R, THBD, XDH